Data on one enzyme class from the literature (BRENDA)
Reaction: Hydroxymalonate + NAD+ = oxomalonate + NADH + H+

Natural substrates and products:
- hydroxymalonate + NAD+ -> oxomalonate + NADH (direct correlation between high productive and low productive strains of silk and the amino acid metabolism); Bombyx mori [Zhukova 1975]

Substrates and products:
- hydroxymalonate + NAD+ -> oxomalonate + NADH (direct correlation between high productive and low productive strains of silk and amino acid metabolism); Bombyx mori [Zhukova 1975]

Cofactors:
- NAD+; Bombyx mori [Zhukova 1975]

Source tissue:
- fat body (high activity); Bombyx mori [Zhukova 1975]
- silk gland (high activity in fibroin section, lower level of activity in the sericin section); Bombyx mori [Zhukova 1975]

Enzyme: EC 1.1.1.167: hydroxymalonate dehydrogenase.
Class: Oxidoreductases > Acting on the CH-OH group of donors > With NAD+ or NADP+ as acceptor
Protein:
- silk worm; Bombyx mori [Zhukova 1975]

References:
[Zhukova 1975] Zhukova, N.I.; Klunova, S.M.; Filippovich, Y.B.; Numanov, M.I. Activity of amino acid metabolism enzymes in tissues and organs of silkworms of strains differing in productivity (1975), Biol. Nauki (Mosc. ), 18, 113-116.